perfluorooctane sulfonic acid (part 4 of 4)
Homo sapiens, Comparative Toxicogenomics Database, MeSH C076994

- perfluorooctane sulfonic acid results in decreased glutathione biosynthetic process, in A549 Cells (PMID 22976841)
- MIR155 mRNA promotes the reaction [perfluorooctane sulfonic acid affects glutathione metabolic process], in Hep G2 Cells (PMID 26844784)
- MIR155 mRNA promotes the reaction [[perfluorooctane sulfonic acid affects glutathione metabolic process] which results in decreased abundance of Glutathione], in Hep G2 Cells (PMID 26844784)
- perfluorooctane sulfonic acid affects glutathione metabolic process, in Hep G2 Cells (PMID 26844784)
- [perfluorooctane sulfonic acid affects glutathione metabolic process] which results in decreased abundance of Glutathione, in Hep G2 Cells (PMID 26844784)
- perfluorooctane sulfonic acid results in decreased histone H3-K9 acetylation, in Breast, Epithelial Cells, Cell Line (PMID 32700164)
- perfluorooctane sulfonic acid affects hormone metabolic process, in Serum (PMID 21411548)
- perfluorooctane sulfonic acid affects host-mediated regulation of intestinal microbiota composition, in Intestines (PMID 30813950)
- perfluorooctane sulfonic acid results in decreased humoral immune response mediated by circulating immunoglobulin, in Serum (PMID 22274686, 26041029)
- perfluorooctane sulfonic acid results in decreased IgG immunoglobulin complex, circulating, in Serum (PMID 27501995)
- perfluorooctane sulfonic acid results in decreased immune response, in Serum (PMID 32772733)
- perfluorooctane sulfonic acid affects immunoglobulin production involved in immunoglobulin-mediated immune response, in Serum (PMID 24284791)
- perfluorooctane sulfonic acid results in decreased inflammatory response, in Plasma (PMID 32916415)
- perfluorooctane sulfonic acid inhibits the reaction [Estradiol results in increased intracellular estrogen receptor signaling pathway], in MCF-7 Cells (PMID 33111528)
- perfluorooctane sulfonic acid results in increased intracellular estrogen receptor signaling pathway, in MCF-7 Cells (PMID 33111528)
- perfluorooctane sulfonic acid results in decreased lipid biosynthetic process, in Bone Marrow, Mesenchymal Stem Cells (PMID 28011154)
- perfluorooctane sulfonic acid results in increased lipid catabolic process, in A549 Cells (PMID 22976841)
- perfluorooctane sulfonic acid promotes the reaction [[Dexamethasone co-treated with 1-Methyl-3-isobutylxanthine co-treated with Indomethacin] results in increased lipid droplet formation], in Bone Marrow, Mesenchymal Stem Cells, Cells, Cultured (PMID 30738844)
- perfluorooctane sulfonic acid results in increased lipid droplet formation, in Hep G2 Cells (PMID 35999056)
- perfluorooctane sulfonic acid results in decreased lipid homeostasis, in Hepatocytes, Cell Line, Tumor (PMID 32353385)
- [perfluorooctane sulfonic acid results in decreased lipid homeostasis] which results in decreased abundance of acylcarnitine, in Hepatocytes, Cell Line, Tumor (PMID 32353385)
- [perfluorooctane sulfonic acid results in decreased lipid homeostasis] which results in decreased abundance of Ceramides, in Hepatocytes, Cell Line, Tumor (PMID 32353385)
- [perfluorooctane sulfonic acid results in decreased lipid homeostasis] which results in decreased abundance of Lysophosphatidylcholines, in Hepatocytes, Cell Line, Tumor (PMID 32353385)
- [perfluorooctane sulfonic acid results in decreased lipid homeostasis] which results in decreased abundance of Phosphatidylcholines, in Hepatocytes, Cell Line, Tumor (PMID 32353385)
- [perfluorooctane sulfonic acid results in decreased lipid homeostasis] which results in decreased abundance of Sphingomyelins, in Hepatocytes, Cell Line, Tumor (PMID 32353385)
- [perfluorooctane sulfonic acid results in decreased lipid homeostasis] which results in decreased abundance of Triglycerides, in Hepatocytes, Cell Line, Tumor (PMID 32353385)
- [perfluorooctane sulfonic acid results in decreased lipid homeostasis] which results in increased abundance of Diglycerides, in Hepatocytes, Cell Line, Tumor (PMID 32353385)
- perfluorooctane sulfonic acid affects lipid metabolic process, in Plasma (PMID 33113464)
- perfluorooctane sulfonic acid affects lipid metabolic process, in Fetal Blood (PMID 32634666)
- perfluorooctane sulfonic acid results in decreased mammary gland morphogenesis, in Mammary Glands, Human, Epithelial Cells, Cell Line (PMID 27511595)
- perfluorooctane sulfonic acid results in increased menopause, in Genitalia, Female (PMID 21411548, 39510233)
- [perfluorooctanoic acid co-treated with perfluorooctane sulfonic acid co-treated with Dichlorodiphenyl Dichloroethylene co-treated with 2,4,5,2',4',5'-hexachlorobiphenyl co-treated with Hexachlorobenzene] results in increased mitochondrion organization, in Granulosa Cells, Cell Line, Transformed, Mitochondria (PMID 34311058)
- perfluorooctane sulfonic acid affects mitotic cell cycle process, in Breast, Epithelial Cells, Cell Line (PMID 32700164)
- [perfluorooctane sulfonic acid affects mitotic cell cycle process] which results in increased mitotic S phase, in Breast, Epithelial Cells, Cell Line (PMID 32700164)
- perfluorooctane sulfonic acid inhibits the reaction [[Vincristine affects mitotic cell cycle process] which results in increased mitotic G2 phase], in Blood, Cell Line, Tumor (PMID 36181250)
- perfluorooctane sulfonic acid results in increased negative regulation of cardiac muscle cell differentiation, in Embryoid Bodies (PMID 34134420)
- [perfluorodecanoic acid co-treated with perfluorooctane sulfonic acid] results in increased negative regulation of cell growth, in Hep G2 Cells (PMID 36341878)
- [perfluoro-n-nonanoic acid co-treated with perfluorooctane sulfonic acid] results in increased negative regulation of cell growth, in Hep G2 Cells (PMID 36341878)
- perfluorooctane sulfonic acid results in increased negative regulation of cell growth, in Hep G2 Cells (PMID 36341878)
- [perfluorooctanoic acid co-treated with perfluorooctane sulfonic acid] results in increased negative regulation of cell growth, in Hep G2 Cells (PMID 36341878)
- perfluorooctane sulfonic acid results in increased negative regulation of cell growth involved in cardiac muscle cell development, in Embryoid Bodies (PMID 34134420)
- perfluorooctane sulfonic acid results in increased negative regulation of cell population proliferation, in Hepatocytes, Cell Line, Tumor (PMID 32353385)
- [[perfluorooctanoic acid co-treated with perfluorooctane sulfonic acid co-treated with perfluorohexanesulfonic acid] results in increased negative regulation of estradiol secretion] which results in decreased secretion of Estradiol, in Granulosa Cells, Cells, Cultured (PMID 38603627)
- Acetylcysteine inhibits the reaction [perfluorooctane sulfonic acid results in increased negative regulation of mitotic cell cycle], in A549 Cells (PMID 22976841)
- perfluorooctane sulfonic acid results in increased negative regulation of mitotic cell cycle, in Liver, Cell Line, Transformed (PMID 24301089)
- perfluorooctane sulfonic acid results in increased negative regulation of mitotic cell cycle, in A549 Cells (PMID 22976841)
- perfluorooctane sulfonic acid results in increased negative regulation of trophoblast cell migration, in Trophoblasts, Cell Line (PMID 32219433)
- perfluorooctane sulfonic acid results in increased negative regulation of trophoblast cell migration, in Trophoblasts (PMID 35548680)
- [Fluorocarbons results in increased abundance of perfluorooctane sulfonic acid analog] which results in decreased oocyte maturation, in Ovary, Oocytes (PMID 36723383)
- [perfluorooctanoic acid co-treated with perfluorooctane sulfonic acid co-treated with Dichlorodiphenyl Dichloroethylene co-treated with 2,4,5,2',4',5'-hexachlorobiphenyl co-treated with Hexachlorobenzene] results in increased oxidative phosphorylation, in Granulosa Cells, Cell Line, Transformed, Mitochondria (PMID 34311058)
- [perfluorooctane sulfonic acid results in decreased peptide hormone secretion] which results in decreased secretion of LEP protein, in Serum (PMID 31216000)
- perfluorooctane sulfonic acid results in increased peptidyl-lysine acetylation, in Trophoblasts, Cell Line, Transformed (PMID 31508952)
- perfluorooctane sulfonic acid affects phosphatidylcholine metabolic process, in Fetal Blood (PMID 32634666)
- acetovanillone inhibits the reaction [perfluorooctane sulfonic acid results in increased positive regulation of apoptotic process], in HEK293 Cells (PMID 36988283)
- Cannabidiol inhibits the reaction [perfluorooctane sulfonic acid results in increased positive regulation of apoptotic process], in HEK293 Cells (PMID 36988283)
- MIR155 mRNA promotes the reaction [perfluorooctane sulfonic acid results in increased positive regulation of apoptotic process], in Hep G2 Cells (PMID 26844784)
- perfluorooctane sulfonic acid results in increased positive regulation of apoptotic process, in Cell Line (PMID 25412474, 35934180)
- perfluorooctane sulfonic acid results in increased positive regulation of apoptotic process, in Hep G2 Cells (PMID 26844784)
- perfluorooctane sulfonic acid results in increased positive regulation of apoptotic process, in Macrophages, Cell Line (PMID 34006824)
- perfluorooctane sulfonic acid results in increased positive regulation of apoptotic process, in HEK293 Cells (PMID 36988283)
- perfluorooctane sulfonic acid results in increased positive regulation of autophagy, in Hep G2 Cells (PMID 27413105)
- SPNS1 affects the reaction [perfluorooctane sulfonic acid results in increased positive regulation of autophagy], in Hep G2 Cells (PMID 27413105)
- [perfluorooctane sulfonic acid results in increased positive regulation of bile acid metabolic process] which results in increased abundance of Glycochenodeoxycholic Acid, in Liver (PMID 34627976)
- [perfluorooctane sulfonic acid results in increased positive regulation of bile acid metabolic process] which results in increased abundance of Taurochenodeoxycholic Acid, in Liver (PMID 34627976)
- [perfluorooctane sulfonic acid results in increased positive regulation of bile acid metabolic process] which results in increased abundance of Taurocholic Acid, in Liver (PMID 34627976)
- perfluorooctane sulfonic acid results in increased positive regulation of cell death, in Mammary Glands, Human, Epithelial Cells, Cell Line (PMID 27511595)
- perfluorooctane sulfonic acid results in increased positive regulation of cell population proliferation, in Liver, Hepatocytes (PMID 35337807)
- perfluorooctane sulfonic acid results in increased positive regulation of fat cell differentiation, in Adipocytes, Cells, Cultured (PMID 26548598)
- [perfluorooctanoic acid co-treated with perfluorooctane sulfonic acid co-treated with perfluorohexanesulfonic acid] results in increased positive regulation of granulosa cell proliferation, in Granulosa Cells, Cells, Cultured (PMID 38603627)
- perfluorooctane sulfonic acid results in increased positive regulation of lipid storage, in Adipocytes, Cells, Cultured (PMID 26548598)
- perfluorooctane sulfonic acid results in increased positive regulation of lipid storage, in Hepatocytes, Cell Line, Tumor (PMID 32353385)
- MIR155 mRNA promotes the reaction [perfluorooctane sulfonic acid results in decreased positive regulation of mitochondrial membrane potential], in Hep G2 Cells (PMID 26844784)
- perfluorooctane sulfonic acid results in decreased positive regulation of mitochondrial membrane potential, in Hep G2 Cells (PMID 26844784)
- [perfluorooctanoic acid co-treated with perfluorooctane sulfonic acid co-treated with Dichlorodiphenyl Dichloroethylene co-treated with 2,4,5,2',4',5'-hexachlorobiphenyl co-treated with Hexachlorobenzene] results in increased positive regulation of mitochondrial membrane potential, in Granulosa Cells, Cell Line, Transformed, Mitochondria (PMID 34311058)
- [perfluorooctanoic acid co-treated with perfluorooctane sulfonic acid co-treated with perfluorohexanesulfonic acid] promotes the reaction [[FSHB protein results in increased positive regulation of progesterone secretion] which results in increased secretion of Progesterone], in Granulosa Cells, Cells, Cultured (PMID 38603627)
- [[perfluorooctanoic acid co-treated with perfluorooctane sulfonic acid co-treated with perfluorohexanesulfonic acid] results in increased positive regulation of progesterone secretion] which results in increased secretion of Progesterone, in Granulosa Cells, Cells, Cultured (PMID 38603627)
- acetovanillone inhibits the reaction [perfluorooctane sulfonic acid results in increased positive regulation of reactive oxygen species biosynthetic process], in HEK293 Cells (PMID 36988283)
- Cannabidiol inhibits the reaction [[perfluorooctane sulfonic acid results in increased positive regulation of reactive oxygen species biosynthetic process] which results in increased abundance of Malondialdehyde], in HEK293 Cells (PMID 36988283)
- CAT protein inhibits the reaction [perfluorooctane sulfonic acid results in increased positive regulation of reactive oxygen species biosynthetic process], in Hep G2 Cells (PMID 26844784)
- MIR155 mRNA promotes the reaction [perfluorooctane sulfonic acid results in increased positive regulation of reactive oxygen species biosynthetic process], in Hep G2 Cells (PMID 26844784)
- perfluorooctane sulfonic acid results in increased positive regulation of reactive oxygen species biosynthetic process, in Cell Line (PMID 25412474, 35934180)
- perfluorooctane sulfonic acid results in increased positive regulation of reactive oxygen species biosynthetic process, in Hep G2 Cells (PMID 26844784, 36075290)
- perfluorooctane sulfonic acid results in increased positive regulation of reactive oxygen species biosynthetic process, in HEK293 Cells (PMID 36988283)
- perfluorooctane sulfonic acid results in increased positive regulation of telomere maintenance via telomere lengthening, in Fetal Blood, Telomere (PMID 34193151)
- Iodine deficiency affects the reaction [[perfluorooctane sulfonic acid results in increased positive regulation of thyroid-stimulating hormone secretion] which results in increased secretion of TSHB protein], in Serum (PMID 26517287)
- [perfluorooctane sulfonic acid results in increased positive regulation of thyroid-stimulating hormone secretion] which results in increased secretion of TSHB protein, in Fetal Blood (PMID 31518930)
- [bisphenol A co-treated with 2,4,5,2',4',5'-hexachlorobiphenyl co-treated with Benzo(a)pyrene co-treated with perfluorooctane sulfonic acid] affects progesterone metabolic process, in Granulosa Cells, Cell Line (PMID 34929288)
- [[bisphenol A co-treated with 2,4,5,2',4',5'-hexachlorobiphenyl co-treated with Benzo(a)pyrene co-treated with perfluorooctane sulfonic acid] affects progesterone metabolic process] which results in increased abundance of Progesterone, in Granulosa Cells, Cell Line (PMID 34929288)
- [perfluorooctanoic acid co-treated with perfluorooctane sulfonic acid co-treated with Dichlorodiphenyl Dichloroethylene co-treated with 2,4,5,2',4',5'-hexachlorobiphenyl co-treated with Hexachlorobenzene] affects progesterone secretion, in Granulosa Cells, Cell Line, Transformed (PMID 34311058)
- [[perfluorooctanoic acid co-treated with perfluorooctane sulfonic acid co-treated with Dichlorodiphenyl Dichloroethylene co-treated with 2,4,5,2',4',5'-hexachlorobiphenyl co-treated with Hexachlorobenzene] affects progesterone secretion] which results in increased secretion of Progesterone, in Granulosa Cells, Cell Line, Transformed (PMID 34311058)
- perfluorooctane sulfonic acid results in increased pyroptosis, in Macrophages, Cell Line (PMID 34006824)
- Acetylcysteine inhibits the reaction [perfluorooctane sulfonic acid results in increased reactive oxygen species biosynthetic process], in A549 Cells (PMID 22976841)
- perfluorooctane sulfonic acid results in increased reactive oxygen species biosynthetic process, in A549 Cells (PMID 22976841)
- perfluorooctane sulfonic acid results in increased reactive oxygen species biosynthetic process, in Trophoblasts, Cell Line, Transformed (PMID 31508952)
- [perfluorooctane sulfonic acid affects regulation of cholesterol biosynthetic process] which results in increased abundance of Cholesterol, in Plasma (PMID 29156323)
- [perfluorooctane sulfonic acid affects regulation of cholesterol biosynthetic process] which results in increased abundance of Cholesterol, HDL, in Plasma (PMID 29156323)
- [perfluorooctane sulfonic acid affects regulation of cholesterol biosynthetic process] which results in increased abundance of Cholesterol, LDL, in Plasma (PMID 29156323)
- [perfluorooctanoic acid co-treated with perfluorooctane sulfonic acid co-treated with perfluorohexanesulfonic acid] affects regulation of G0 to G1 transition, in Granulosa Cells, Cells, Cultured (PMID 38603627)
- perfluorooctane sulfonic acid affects regulation of G1/S transition of mitotic cell cycle, in Breast, Epithelial Cells, Cell Line (PMID 29063134)
- perfluorooctane sulfonic acid affects regulation of gene expression, in Amniotic Fluid (PMID 26046833)
- [perfluorooctane sulfonic acid affects regulation of lipid biosynthetic process] which affects the abundance of Fatty Acids, Unsaturated, in Milk, Human (PMID 34500360)
- [perfluorooctane sulfonic acid affects regulation of lipid biosynthetic process] which affects the abundance of milk fat globule, in Milk, Human (PMID 34500360)
- [perfluorooctane sulfonic acid affects regulation of lipid biosynthetic process] which affects the abundance of Phospholipids, in Milk, Human (PMID 34500360)
- [perfluorooctane sulfonic acid affects regulation of lipid biosynthetic process] which affects the abundance of Triglycerides, in Milk, Human (PMID 34500360)
- Acetylcysteine inhibits the reaction [perfluorooctane sulfonic acid affects regulation of mitochondrial membrane potential], in A549 Cells (PMID 22976841)
- [bisphenol A co-treated with perfluorooctane sulfonic acid] results in increased regulation of mitochondrial membrane potential, in Fetus, Membranes, Mesenchymal Stem Cells, Cells, Cultured, Mitochondria (PMID 37834465)
- [bisphenol S co-treated with perfluorooctane sulfonic acid] results in increased regulation of mitochondrial membrane potential, in Fetus, Membranes, Mesenchymal Stem Cells, Cells, Cultured, Mitochondria (PMID 37834465)
- CTSD affects the reaction [perfluorooctane sulfonic acid affects regulation of mitochondrial membrane potential], in Hep G2 Cells, Mitochondria, Liver (PMID 27413105)
- perfluorooctane sulfonic acid affects regulation of mitochondrial membrane potential, in Hep G2 Cells, Mitochondria, Liver (PMID 27413105)
- perfluorooctane sulfonic acid affects regulation of mitochondrial membrane potential, in A549 Cells (PMID 22976841)
- perfluorooctane sulfonic acid affects regulation of mitochondrial membrane potential, in Macrophages, Cell Line, Mitochondria, Mitochondrial Membranes (PMID 34006824)
- [perfluorooctanoic acid co-treated with perfluorooctane sulfonic acid co-treated with perfluorohexanesulfonic acid] affects regulation of mitotic cell cycle, in Granulosa Cells, Cells, Cultured (PMID 38603627)
- perfluorooctane sulfonic acid affects regulation of telomere maintenance, in Blood Cells, Telomere (PMID 34454526)
- perfluorooctane sulfonic acid affects regulation of testosterone biosynthetic process, in Amniotic Fluid (PMID 26046833)
- [perfluorooctane sulfonic acid affects regulation of thyroid hormone generation] which results in decreased secretion of Thyroxine, in Plasma (PMID 29488882)
- [perfluorooctane sulfonic acid affects regulation of thyroid hormone generation] which results in decreased secretion of TSHB protein, in Plasma (PMID 29488882)
- perfluorooctane sulfonic acid affects regulation of thyroid-stimulating hormone secretion, in Serum (PMID 19750101)
- perfluorooctane sulfonic acid results in decreased sleep (PMID 39512894)
- perfluorooctane sulfonic acid results in decreased sperm motility, in Semen (PMID 31841032)
- perfluorooctane sulfonic acid affects sphingomyelin metabolic process, in Fetal Blood (PMID 32634666)
- perfluorooctane sulfonic acid affects steroid biosynthetic process, in Serum (PMID 33991873)
- perfluorooctane sulfonic acid affects steroid biosynthetic process, in Fetal Blood (PMID 33991873)
- [[CYP17A1 gene SNP affects the susceptibility to perfluorooctane sulfonic acid] which affects steroid hormone biosynthetic process] which affects the abundance of Androstenedione, in Fetal Blood (PMID 34536543)
- [[CYP17A1 gene SNP affects the susceptibility to perfluorooctane sulfonic acid] which affects steroid hormone biosynthetic process] which affects the abundance of Testosterone, in Fetal Blood (PMID 34536543)
- perfluorooctane sulfonic acid results in increased superoxide dismutase activity, in A549 Cells (PMID 22976841)
- Iodine deficiency affects the reaction [[perfluorooctane sulfonic acid results in decreased thyroid hormone metabolic process] which results in decreased secretion of Thyroxine], in Serum (PMID 26517287)
- Iodine deficiency affects the reaction [[perfluorooctane sulfonic acid results in increased thyroid hormone metabolic process] which results in increased secretion of Triiodothyronine], in Serum (PMID 26517287)
- perfluorooctane sulfonic acid affects thyroid hormone metabolic process, in Serum (PMID 19750101, 25483837)
- perfluorooctane sulfonic acid affects thyroid hormone metabolic process, in Fetal Blood (PMID 33243245)
- [perfluorooctane sulfonic acid affects thyroid hormone metabolic process] which results in increased secretion of TSHB protein, in Plasma (PMID 24010716)
- [perfluorooctane sulfonic acid results in increased thyroid-stimulating hormone secretion] which results in increased secretion of TSHB protein, in Serum (PMID 27219111)
- CID755673 inhibits the reaction [perfluorooctane sulfonic acid results in decreased tight junction organization], in Bronchi, Epithelial Cells, Cell Line (PMID 36106993)
- perfluorooctane sulfonic acid results in decreased tight junction organization, in Bronchi, Epithelial Cells, Cell Line (PMID 36106993)
- perfluorooctane sulfonic acid affects triglyceride metabolic process, in Liver, Cell Line (PMID 32588087)
- [perfluorooctane sulfonic acid affects triglyceride metabolic process] which results in increased abundance of Triglycerides, in Liver, Cell Line (PMID 32588087)
- [perfluorooctane sulfonic acid co-treated with perfluorooctanoic acid co-treated with perfluorohexanesulfonic acid] affects triglyceride metabolic process, in Liver, Cell Line, Tumor (PMID 38117326)
- [[perfluorooctane sulfonic acid co-treated with perfluorooctanoic acid co-treated with perfluorohexanesulfonic acid] affects triglyceride metabolic process] which results in increased abundance of Triglycerides, in Liver, Cell Line, Tumor (PMID 38117326)
- [perfluorooctane sulfonic acid co-treated with perfluorooctanoic acid co-treated with perfluoro-n-nonanoic acid co-treated with perfluorohexanesulfonic acid] affects triglyceride metabolic process, in Liver, Cell Line, Tumor (PMID 38117326)
- [[perfluorooctane sulfonic acid co-treated with perfluorooctanoic acid co-treated with perfluoro-n-nonanoic acid co-treated with perfluorohexanesulfonic acid] affects triglyceride metabolic process] which results in increased abundance of Triglycerides, in Liver, Cell Line, Tumor (PMID 38117326)
